MNXR120662: very-long-chain 3-oxoacyl-CoA reductase

Reaction: (9Z,12Z,15Z,18Z)-3-oxotetracosatetraenoyl-CoA (MNXM1102116) + H(+) (MNXM1) + NADPH (MNXM738702) = (3R)-hydroxy-(9Z,12Z,15Z,18Z)-tetracosatetraenoyl-CoA (MNXM146011) + NADP(+) (MNXM5)
Mass and charge balanced.
Compounds:
- (9Z,12Z,15Z,18Z)-3-oxotetracosatetraenoyl-CoA (MNXM1102116; chebi:73857), C45H68N7O18P3S, charge -4, SMILES CCCCC/C=C\C/C=C\C/C=C\C/C=C\CCCCCC(=O)CC(=O)SCCNC(=O)CCNC(=O)[C@H](O)C(C)(C)COP(=O)([O-])OP(=O)([O-])OC[C@H]1O[C@@H](N2C=NC3=C2N=CN=C3N)[C@H](O)[C@@H]1OP(=O)([O-])[O-]
- H(+) (MNXM1; mnx:PROTON), H, charge 1, SMILES [H+]
- NADPH (MNXM738702; chebi:57783), C21H26N7O17P3, charge -4, SMILES NC(=O)C1=CN([C@@H]2O[C@H](COP(=O)([O-])OP(=O)([O-])OC[C@H]3O[C@@H](N4C=NC5=C4N=CN=C5N)[C@H](OP(=O)([O-])[O-])[C@@H]3O)[C@@H](O)[C@H]2O)C=CC1
- (3R)-hydroxy-(9Z,12Z,15Z,18Z)-tetracosatetraenoyl-CoA (MNXM146011; chebi:76417), C45H70N7O18P3S, charge -4, SMILES CCCCC/C=C\C/C=C\C/C=C\C/C=C\CCCCC[C@@H](O)CC(=O)SCCNC(=O)CCNC(=O)[C@H](O)C(C)(C)COP(=O)([O-])OP(=O)([O-])OC[C@H]1O[C@@H](N2C=NC3=C2N=CN=C3N)[C@H](O)[C@@H]1OP(=O)([O-])[O-]
- NADP(+) (MNXM5; chebi:58349), C21H25N7O17P3, charge -3, SMILES NC(=O)C1=CC=C[N+]([C@@H]2O[C@H](COP(=O)([O-])OP(=O)([O-])OC[C@H]3O[C@@H](N4C=NC5=C4N=CN=C5N)[C@H](OP(=O)([O-])[O-])[C@@H]3O)[C@@H](O)[C@H]2O)=C1
EC numbers: 1.1.1.330 (very-long-chain 3-oxoacyl-CoA reductase)

The same reaction in each source database:
- MetaCyc RXN-17109: (3R,9Z,12Z,15Z,18Z)-3-hydroxytetracosatetraenoyl-CoA + NADP+ <= (9Z,12Z,15Z,18Z)-3-oxotetracosatetraenoyl-CoA + NADPH + H+
- Rhea 39339: (9Z,12Z,15Z,18Z)-3-oxotetracosatetraenoyl-CoA + NADPH + H(+) = (3R)-hydroxy-(9Z,12Z,15Z,18Z)-tetracosatetraenoyl-CoA + NADP(+)
- ModelSEED rxn47176: NADP + (3R,9Z,12Z,15Z,18Z)-3-hydroxytetracosa-9,12,15,18-tetraenoyl-CoA = NADPH + H+ + (9Z,12Z,15Z,18Z)-3-oxotetracosa-9,12,15,18-tetraenoyl-CoA
